Atic (MGI:MGI:1351352)
GO-CAM causal activity model. Organism: Mus musculus.

Annotated activities:
- Atic acts causally upstream of or within cellular response to interleukin-7 [direct assay: PMID 29581031]
Other statements:
- Atic (located in mitochondrion) [high throughput direct assay: PMID 18614015]